MNXR147648: carnitine carboxy-lyase

Reaction: CO2 (MNXM13) + 2-methylcholine (MNXM4294) = H(+) (MNXM1) + carnitine (MNXM731667)
Mass and charge balanced.
EC numbers: 4.1.1.42 (carnitine decarboxylase)

The same reaction in each source database:
- KEGG R02398 (carnitine carboxy-lyase): Carnitine <=> 2-Methylcholine + CO2
- Rhea 21576: carnitine + H(+) = 2-methylcholine + CO2
- ModelSEED rxn39340 (Carnitine carboxy-lyase): H+ + Carnitine = CO2 + 2-Methylcholine
